ATRIP (Homo sapiens): relations recorded in Comparative Toxicogenomics Database
This database curates links between chemicals and genes. Its gene-to-gene pairs are inferred by rule, often only because both genes are linked to the same chemical, so the cited papers may not show a direct effect.

ATRIP has its expression controlled by CYP3A4 [PMID 33884520]; INS [PMID 28628672]; TP53 [PMID 36634904].
ATRIP has its state changed by OGA.
ATRIP is affected by 2,3,7,8-tetrachlorodibenzodioxine [PMID 22574217]; 3-isobutyl-1-methyl-7H-xanthine [PMID 28628672]; Arsenic [PMID 25304211]; Copper [PMID 20971185]; FR900359 [PMID 37730182]; aflatoxin B1 [PMID 22100608]; benzo[a]pyrene [PMID 27901495]; bisphenol A [PMID 28628672]; cadmium atom [PMID 35301059]; cadmium dichloride [PMID 26472689]; caffeine [PMID 35688186]; cannabidiol [PMID 36519830]; copper(II) sulfate [PMID 19549813]; dexamethasone [PMID 28628672]; enzyme inhibitor [PMID 23301498]; indometacin [PMID 28628672]; methyl methanesulfonate [PMID 23649840]; perfluorooctanoic acid [PMID 36326898]; sodium arsenite [PMID 34032870]; sunitinib [PMID 31533062]; urethane [PMID 28818685]; valproic acid [PMID 29154799].